Relations of Homo sapiens PYCR3 in HumanCyc, through Pathway Commons
These relations were computed from reaction records, so a cited paper may support only one of the underlying steps.

PYCR3 catalyses a step that follows the step catalysed by PRODH [PMID 11280728, 22333530].
PYCR3 catalyses a step that precedes the step catalysed by EPRS1 [PMID 1556743, 1988429, 2227938, 2722838, 3290852, 8188258 and 1 more]; PARS2; PRODH [PMID 11280728, 22333530].